Category: Class I-like SAM-binding methyltransferase superfamily, TRM61
Organism: Homo sapiens
Source: UniProt family, family

Members (2):
1. TRMT61A, TRMT61B